TP 7
Rattus norvegicus, Comparative Toxicogenomics Database, MeSH C100827

TP 7 affects the expression of mRNA:
- Abat, Adcy7, Drd5, Gabre, Gabrq, Hcrt, Htr3a, Myc, Npffr1, Prlhr, Slc32a1, Slc6a1, Slc6a11, Slc8a3 (PMID 26924987)

TP 7 results in decreased expression of mRNA:
- Adora1, Bcl2l1, Cacna1a, Cacna1b, Cx3cl1, Hcrtr2, Nsf, P2rx7, Slc38a1 (PMID 26924987)

TP 7 results in increased expression of mRNA:
- Adora2a, Ccnd1, Drd1, Drd2, Drd3, Gabrb3, Htr1b, Ptgs2, Slc6a13 (PMID 26924987)
